# D-glucuronate isomerase / D-galacturonate isomerase (Uronate isomerase, uxaC, UniProt P0A8G3)

Organism: Escherichia coli K-12
EC: 5.3.1.12

## Function
Involved in glucuronate isomerase activity. D-glucuronate = D-fructuronate.

## Reactions catalysed
aldehydo-D-glucuronate => D-fructuronate
aldehydo-D-galacturonate => D-tagaturonate